CUZD1 (Homo sapiens): relations recorded in Comparative Toxicogenomics Database
Pathway Commons computed the links between genes from records about chemicals. Many just mean that two genes share a chemical or a treatment in the cited papers.

CUZD1 has its expression controlled by NOG [PMID 27188386].
CUZD1 is affected by Arsenic [PMID 25304211]; CGP 52608 [PMID 28238834]; all-trans-retinoic acid [PMID 23724009]; aristolochic acid A [PMID 33212167]; dorsomorphin [PMID 27188386]; entinostat [PMID 26272509, 27188386]; genistein [PMID 12075121, 26865667]; methotrexate [PMID 24449571]; methylmercury chloride [PMID 28001369]; p-chloromercuribenzoic acid [PMID 27188386]; phenylmercury acetate [PMID 27188386]; potassium chromate [PMID 22714537]; quercetin [PMID 21632981]; trichostatin A [PMID 24935251]; valproic acid [PMID 23179753, 24383497, 24935251, 25979313, 26272509, 27188386 and 1 more].
CUZD1 is in a complex with RORA.